Relations of Homo sapiens 1-octadec-9-enoylglycero-3-phosphate in Recon X, through Pathway Commons
Pathway Commons derived these pairs by rule from the database's reactions. Any PMIDs belong to those reactions, and may not test the pair.

1-octadec-9-enoylglycero-3-phosphate is produced from sn-glycerol 3-phosphate(2-).
1-octadec-9-enoylglycero-3-phosphate is used to produce coenzyme A(4-); phosphatidate(2-).